ELP4: innate immunity interactions
Curated in InnateDB. Organism: Homo sapiens.

- Complex of 3 interactors (physical association). mass spectrometry studies of complexes, epithelial cell, cervical cancer cell line, PMID 11714725